Organism: Bacillus velezensis (strain DSM 23117 / BGSC 10A6 / LMG 26770 / FZB42) (Bacillus amyloliquefaciens subsp. plantarum)

Member: Elongation factor P, gene efp (RBAM_022780), UniProt A7Z6L3
  Location: Cytoplasm
  Function: Involved in peptide bond synthesis. Stimulates efficient translation and peptide-bond synthesis on native or reconstituted 70S ribosomes in vitro. Probably functions indirectly by altering the affinity of the ribosome for aminoacyl-tRNA, thus increasing their reactivity as acceptors for peptidyl transferase.
  Evidence for the pathway: by sequence model

Pathway: polypeptide chain elongation (protein biosynthesis) in Bacillus velezensis (strain DSM 23117 / BGSC 10A6 / LMG 26770 / FZB42) (Bacillus amyloliquefaciens subsp. plantarum).
